C1y-C4a:N1y-*:C1x+O1a-C1b+O4a; N1y-N1b:C1y-*:C1b+P1a-C1b+P1a
KEGG reaction class RC02269 (atom-type changes at the reaction centre, the different atoms and the matched atoms)

Substrate-product pairs
* 4-Hydroxyifosfamide / Aldoifosfamide

Reactions
* 4-Hydroxyifosfamide <=> Aldoifosfamide (R08288)
